Regulon: YwzG regulon
Organism: Leuconostoc mesenteroides subsp. mesenteroides ATCC 8293
Source: RegPrecise 3
Regulator type: Transcription factor
Regulation mode: repressor
Size: 3 genes in 1 operons
Method: comparative genomics reconstruction; positions are relative to the first gene's start codon
Biological process: Transport
Regulator family: PadR
Regulator locus tag: LEUM_2026
Regulog: YwzG - Lactobacillaceae

Regulated operons:
- ywzG-lp_3217-lp_3218. Site: ATATTATATGTCGTATAGTAT at -35 (score 7.1). Genes: ywzG (LEUM_2026): Predicted transcriptional regulator, PadR family; lp_3217 (LEUM_2025): Predicted integral membrane protein; lp_3218 (LEUM_2024): Conserved hypothetical protein.
